Organism: Phocaeicola vulgatus (strain ATCC 8482 / DSM 1447 / JCM 5826 / CCUG 4940 / NBRC 14291 / NCTC 11154) (Bacteroides vulgatus)

Sub-pathway: L-glutamate 5-semialdehyde from L-glutamate
Step 2 of 2: Gamma-glutamyl phosphate reductase, gene proA (BVU_0552), UniProt A6KXU8, EC 1.2.1.41
  L-glutamate 5-semialdehyde + phosphate + NADP(+) = L-glutamyl 5-phosphate + NADPH + H(+) [RHEA:19541]
  Location: Cytoplasm
  Evidence for the pathway: by sequence model

Pathway: L-proline biosynthesis (amino-acid biosynthesis) in Phocaeicola vulgatus (strain ATCC 8482 / DSM 1447 / JCM 5826 / CCUG 4940 / NBRC 14291 / NCTC 11154) (Bacteroides vulgatus).
